Regulon: GudR regulon
Species: Polaromonas sp. JS666
Database: RegPrecise 3
Biological process: Glucarate utilization
Regulator family: LacI
Regulator locus tag: Bpro_3418, Bpro_4527
Regulog: GudR - Comamonadaceae
Regulator type: Transcription factor
Size: 7 genes in 4 operons
Method: comparative genomics reconstruction; positions are relative to the first gene's start codon

Regulated operons:
Operon kdgD-tctC4-gudD-kgsD
  Sites: AAAAGGTAGCGCTACCATTC at -29 (score 6); CAATGGTAGCGCTACCTTTA at -2 (score 5.5)
  kdgD (Bpro_3419): 5-dehydro-4-deoxyglucarate dehydratase (EC 4.2.1.41)
  tctC4 (Bpro_3420): Tripartite tricarboxylate transporter family receptor, putative transporter for uronates
  gudD (Bpro_3421): Glucarate dehydratase (EC 4.2.1.40)
  kgsD (Bpro_3422): Alpha-ketoglutaric semialdehyde dehydrogenase (EC 1.2.1.26)
Operon tctC
  Site: AATTGTTAGCGCTAACATTC at -79 (score 5.9)
  tctC (Bpro_4526): Tripartite tricarboxylate transporter family receptor, putative transporter for uronates
Operon gudR
  Site: GACTGGTAGCGCTATCGTCG at -33 (score 5.2)
  gudR (Bpro_3418): Predicted D-glucarate utilization regulator, LacI family
Operon gudR
  Site: GCAAGTTAGCGTTAACATCA at -24 (score 4.9)
  gudR (Bpro_4527): Predicted D-glucarate utilization regulator, LacI family
